EC 3.4.24.18: meprin A (BRENDA) (part 5 of 5)

Protein in Homo sapiens PPH: PPH [Sterchi 1988a, Dumermuth 1991, Yamaguchi 1994, Wolz 1995, Sterchi 1988b]
Natural substrates and products in Homo sapiens PPH: Parathyroid hormone + H2O -> ? (involved in PTH-degradation in human kidney) [Yamaguchi 1994]
Substrates and products in Homo sapiens PPH: azocasein + H2O -> fragments of azocasein [Sterchi 1988a]; benzoyl-Gly-His-Leu + H2O -> ? (very poor substrate, t1/2 of more than 16 h) [Sterchi 1988a]; hydrolysis occurs on carboxy side of aromatic residues [Sterchi 1988a]; dansyl-(D)-Ala-Gly-4-phenylalanylglycine, [Leu]-enkephalin, [Met]-enkephalin [Sterchi 1988a]; N-Benzoyl-L-tyrosyl-4-aminobenzoate + H2O -> N-Benzoyl-L-tyrosine + 4-aminobenzoate (very poor substrate, t1/2 of more than 16 h) [Sterchi 1988a]; Benzyloxycarbonyl-Arg-Arg 4-methylcoumarin 7-amide + H2O -> ? (poor substrate, hydrolysis at 8.2% the rate of succinyl-Leu-Leu-Val-Tyr 4-methylcoumarin 7-amide) [Yamaguchi 1994]; Benzyloxycarbonyl-Phe-Arg 4-methylcoumarin 7-amide + H2O -> ? (poor substrate, hydrolysis at 3.6% the rate of succinyl-Leu-Leu-Val-Tyr 4-methylcoumarin 7-amide) [Yamaguchi 1994]; poor substrates are compounds with 3 or less amino acids [Yamaguchi 1994]; Succinyl-Leu-Leu-Val-Tyr 4-methylcoumarin 7-amide + H2O -> ? [Yamaguchi 1994]; azocasein + H2O -> fragments of azocasein (excellent substrate for mouse, poorer substrate for rat and human enzymes) [Wolz 1995]; Insulin B-chain + H2O -> Hydrolyzed insulin B-chain (prevalent cleavage sites are Gly20-Glu21, Phe24-Phe25 and Phe25-Tyr26) [Wolz 1995]; Insulin B-chain + H2O -> Hydrolyzed insulin B-chain (10 cleavage sites) [Wolz 1995]; Insulin B-chain + H2O -> Hydrolyzed insulin B-chain (7 major and 3 minor sites) [Wolz 1995]; Insulin B-chain + H2O -> Hydrolyzed insulin B-chain (oxidized form) [Wolz 1995]

Protein in Mus musculus male ICR: male ICR [Kounnas 1991]
Substrates and products in Mus musculus male ICR: azocasein + H2O -> fragments of azocasein [Kounnas 1991]; Insulin B-chain + H2O -> Hydrolyzed insulin B-chain (prevalent cleavage sites are Gly20-Glu21, Phe24-Phe25 and Phe25-Tyr26; product: 15 different peptide fragments) [Kounnas 1991]; Insulin B-chain + H2O -> Hydrolyzed insulin B-chain (10 cleavage sites; product: 15 different peptide fragments) [Kounnas 1991]; Insulin B-chain + H2O -> Hydrolyzed insulin B-chain (oxidized form; product: 15 different peptide fragments) [Kounnas 1991]; Tyr-Leu-Val-Cys(SO3-)-Gly-Glu-Arg-Gly + H2O -> ? (synthetic peptide derived from insulin B-chain) [Kounnas 1991]

Protein in Mus musculus C57BL/6N: studied in [Kaushal 2013]
Natural substrates and products in Mus musculus C57BL/6N: the enzyme is capable of hydrolyzing and processing a large number of substrates, including extracellular matrix proteins, cytokines, adherens junction proteins, hormones, bioactive peptides, and cell surface proteins [Kaushal 2013]; neurotensin + H2O -> ? [Kaushal 2013]
Substrates and products in Mus musculus C57BL/6N: azocasein + H2O -> ? [Kaushal 2013]; neurotensin + H2O -> ? (murine homomeric recombinant enzyme) [Kaushal 2013]; Parathyroid hormone + H2O -> ? (murine homomeric recombinant enzyme) [Kaushal 2013]

Protein in Canis lupus familiaris Madin-Darby: studied in [Bao 2013]
Natural substrates and products in Canis lupus familiaris Madin-Darby: no activity with claudin-4 in MDCK cells [Bao 2013]; occludin + H2O -> ? (in MDCK cells and in micelles) [Bao 2013]
Substrates and products in Canis lupus familiaris Madin-Darby: occludin + H2O -> ? (recombinant MBP-conjugated human substrate and recombinant enzyme, cleavage products of extracellular loop 1 and loop 2 are determined by mass spectrometry, overview. The cleavage site is between Gly100 and Ser101 is on the first extracellular loop of occludin) [Bao 2013]

Protein in Mus musculus C57BL/6: studied in [Bao 2013]
Natural substrates and products in Mus musculus C57BL/6: no activity with claudin-4 in MDCK cells [Bao 2013]; occludin + H2O -> ? (in MDCK cells) [Bao 2013]
Substrates and products in Mus musculus C57BL/6: occludin + H2O -> ? (recombinant substrate in micelles and recombinant enzyme, cleavage products of extracellular loop 1 and loop 2 are determined by mass spectrometry, overview. The cleavage site is between Gly100 and Ser101 is on the first extracellular loop of occludin) [Bao 2013]

Protein in Mus musculus C57BL6: studied in [Keiffer 2014]
Substrates and products in Mus musculus C57BL6: interleukin-6 + H2O -> ? (recombinant human substrate expressed in an eukaryotic cell line, inactivation) [Keiffer 2014]; interleukin-6 + H2O -> ? (recombinant murine substrate expressed in Escherichia coli, inactivation. The enzyme cleaves 90% of the substrate within 2 h, approximately 50 and 15% of the mIL-6 signal remain after 0.5 and 1 h of incubation with mouse meprin A, fragmentation pattern, overview) [Keiffer 2014]

Organism in unnamed organism: db/db mice lacking the hypothalamic leptin receptor, representing a model of type 2 diabetes mellitus [Mathew 2005]; treated with streptozocin, representing a model of type 1 diabetes mellitus [Mathew 2005]

Protein in Mus musculus BALB/c: studied in [Hirano 2012]

References:
[Sterchi 1988a] Sterchi, E.E.; Naim, H.Y.; Lentze, M.J.; Hauri, H.P.; Fransen, J.A.M. N-Benzoyl-L-tyrosyl-p-aminobenzoic acid hydrolase: a metalloendopeptidase of the human intestinal microvillus membrane which degrades biologically active peptides (1988), Arch. Biochem. Biophys., 265, 105-118.
[Dumermuth 1991] Dumermuth, E.; Sterchi, E.E.; Jiang, W.; Wolz, R.L.; Bond, J.S.; Flannery, A.V.; Beynon, R.J. The astacin family of metalloendopeptidases (1991), J. Biol. Chem., 266, 21381-21385.
[Kounnas 1991] Kounnas, M.Z.; Woltz, R.L.; Gorbea, C.M.; Bond, J.S. Meprin-A and -B. Cell surface endopeptidases of the mouse kidney (1991), J. Biol. Chem., 266, 17350-17357.
[Yamaguchi 1994] Yamaguchi, T.; Fukase, M.; Sugimoto, T.; Kido, H.; Chihara, K. Purification of meprin from human kidney and its role in parathyroid hormone degradation (1994), Biol. Chem. Hoppe-Seyler, 375, 821-824.
[Wolz 1995] Wolz, R.L.; Bond, J.S. Meprins A and B (1995), Methods Enzymol., 248, 325-345.
[Sterchi 1988b] Sterchi, E.E.; Naim, H.Y.; Lentze, M.J. Biosynthesis of N-benzoyl-L-tyrosyl-p-aminobenzoic acid hydrolase: disulfide-linked dimers are formed at the site of synthesis in the rough endoplasmic reticulum (1988), Arch. Biochem. Biophys., 265, 119-127.
[Mathew 2005] Mathew, R.; Futterweit, S.; Valderrama, E.; Tarectecan, A.A.; Bylander, J.E.; Bond, J.S.; Trachtman, H. Meprin-alpha in chronic diabetic nephropathy: interaction with the renin-angiotensin axis (2005), Am. J. Physiol. Renal Physiol., 289, F911-F921.
[Kaushal 2013] Kaushal, G.P.; Haun, R.S.; Herzog, C.; Shah, S.V. Meprin A metalloproteinase and its role in acute kidney injury (2013), Am. J. Physiol. Renal Physiol., 304, F1150-F1158.
[Bao 2013] Bao, J.; Yura, R.E.; Matters, G.L.; Bradley, S.G.; Shi, P.; Tian, F.; Bond, J.S. Meprin A impairs epithelial barrier function, enhances monocyte migration, and cleaves the tight junction protein occludin (2013), Am. J. Physiol. Renal Physiol., 305, F714-F726.
[Hirano 2012] Hirano, M.; Ma, B.; Kawasaki, N.; Oka, S.; Kawasaki, T. Role of interaction of mannan-binding protein with meprins at the initial step of complement activation in ischemia/reperfusion injury to mouse kidney (2012), Glycobiology, 22, 84-95.
[Keiffer 2014] Keiffer, T.R.; Bond, J.S. Meprin metalloproteases inactivate interleukin 6 (2014), J. Biol. Chem., 289, 7580-7588.